MNXR168131: reaction in the MetaNetX namespace

Reaction: 2 Fe(II)-[cytochrome b5] (MNXM1090125) + (9Z)-heptadecenoyl-CoA (MNXM1101929) + O2 (MNXM735438) = 2 Fe(III)-[cytochrome b5] (MNXM1090126) + (9Z,12Z)-heptadecadienoyl-CoA (MNXM146714) + 2 H2O (WATER)
Not balanced or not checked.
Compounds:
- Fe(II)-[cytochrome b5] (MNXM1090125; rheaG:10438)
- (9Z)-heptadecenoyl-CoA (MNXM1101929; chebi:74308), C38H62N7O17P3S, charge -4, SMILES CCCCCCC/C=C\CCCCCCCC(=O)SCCNC(=O)CCNC(=O)[C@H](O)C(C)(C)COP(=O)([O-])OP(=O)([O-])OC[C@H]1O[C@@H](N2C=NC3=C2N=CN=C3N)[C@H](O)[C@@H]1OP(=O)([O-])[O-]
- O2 (MNXM735438; chebi:15379), O2, charge 0, SMILES O=O
- Fe(III)-[cytochrome b5] (MNXM1090126; rheaG:10439)
- (9Z,12Z)-heptadecadienoyl-CoA (MNXM146714; chebi:78690), C38H60N7O17P3S, charge -4, SMILES CCCC/C=C\C/C=C\CCCCCCCC(=O)SCCNC(=O)CCNC(=O)[C@H](O)C(C)(C)COP(=O)([O-])OP(=O)([O-])OC[C@H]1O[C@@H](N2C=NC3=C2N=CN=C3N)[C@H](O)[C@@H]1OP(=O)([O-])[O-]
- H2O (WATER; mnx:WATER), H2O, charge 0, SMILES [H]O[H]

The same reaction in each source database:
- Rhea 42196: (9Z)-heptadecenoyl-CoA + 2 Fe(II)-[cytochrome b5] + O2 + 2 H(+) = (9Z,12Z)-heptadecadienoyl-CoA + 2 Fe(III)-[cytochrome b5] + 2 H2O
